Ortholog: putative beta-lactam synthetase
KEGG ortholog K19109
Symbol: tblS

Reactions catalysed:
  C20915 <=> C20916 (R10889)

Pathways:
  Monobactam biosynthesis (map00261)
  Biosynthesis of secondary metabolites (map01110)

References:
  Hamed RB et al. The enzymes of beta-lactam biosynthesis. Nat Prod Rep 30:21-107 (2013) doi:10.1039/c2np20065a
  Kinscherf TG and Willis DK. The biosynthetic gene cluster for the beta-lactam antibiotic tabtoxin in Pseudomonas syringae. J Antibiot (Tokyo) 58:817-21 (2005) doi:10.1038/ja.2005.109
